adenosylcobinamide-GDP salvage from cobinamide II

Organisms with evidence: Salmonella enterica subsp. enterica serovar Typhimurium, Methanosarcina mazei Go1, Methanopyrus kandleri AV19, Halobacterium salinarum NRC-1, Pseudomonas denitrificans (nom. rej.)
Source: MetaCyc

Steps:
1. cob(II)inamide + a [corrinoid adenosyltransferase] => [corrinoid adenosyltranferase]-cob(II)inamide (RXN-19342)
   enzyme: corrinoid adenosyltransferase CobA [Salmonella enterica], encoded by cobA (STM1718)
   enzyme: corrinoid adenosyltransferase CobA [Methanosarcina mazei], encoded by cobA (Q8PSE1)
2. a [reduced flavoprotein] + 2 [corrinoid adenosyltranferase]-cob(II)inamide => an [oxidized flavoprotein] + 2 H+ + 2 [corrinoid adenosyltranferase]-cob(I)inamide (RXN-19338; spontaneous)
   enzyme: Corrinoid adenosyltransferase CobA [Salmonella enterica], encoded by cobA (STM1718)
   enzyme: enzyme [Methanosarcina mazei], encoded by cobA (Q8PSE1)
3. 2 ATP + 2 [corrinoid adenosyltranferase]-cob(I)inamide + 2 H+ => 2 adenosylcobinamide + 2 triphosphate + 2 [corrinoid adenosyltransferase] (RXN-19343)
   enzyme: corrinoid adenosyltransferase CobA [Salmonella enterica], encoded by cobA (STM1718)
   enzyme: corrinoid adenosyltransferase CobA [Methanosarcina mazei], encoded by cobA (Q8PSE1)
4. adenosylcobinamide + H2O => (R)-1-aminopropan-2-ol + adenosylcobyrate (EC 3.5.1.90; R346-RXN)
   enzyme: adenosylcobinamide amidohydrolase [Methanosarcina mazei], encoded by cbiZ (MM_0173)
   enzyme: adenosylcobinamide hydrolase [Methanopyrus kandleri], encoded by cbiS (Q8TUT1)
5. ATP + adenosylcobyrate + (R)-1-amino-2-propanol O-2-phosphate => ADP + adenosyl-cobinamide phosphate + phosphate + H+ (EC 6.3.1.10; RXN-6261)
   enzyme: adenosylcobinamide-phosphate synthase [Salmonella enterica], encoded by cbiB (STM2034); located in inner membrane (sensu Gram-negative Bacteria)
   enzyme: adenosylcobinamide-phosphate synthase [Halobacterium sp. NRC-1], encoded by cbiB (B0R5X4)
   enzyme: adenosylcobinamide-phosphate synthase [Pseudomonas denitrificans], encoded by cobD (P21634); activated by Mg2+ (allosteric)
6. H+ + adenosyl-cobinamide phosphate + GTP => adenosylcobinamide-GDP + diphosphate (EC 2.7.7.62; COBINPGUANYLYLTRANS-RXN)
   enzyme: GTP:adenosylcobinamide-phosphate guanylyltransferase [Salmonella enterica], encoded by cobU (STM2018)
   enzyme: adenosylcobinamide-phosphate guanylyltransferase [Halobacterium sp. NRC-1], encoded by cobY (B0R5X6)
   enzyme: cobinamide phosphate guanylyltransferase [Pseudomonas denitrificans], encoded by cobP (P29931)

Genes (8): cobA, cbiZ, cbiS, cbiB, cobD, cobU, cobY, cobP

Identifier: PWY-7972
Pathway class: Adenosylcobalamin Salvage from Cobinamide
Part of: superpathway of adenosylcobalamin salvage from cobinamide II
Linked pathways: adenosylcobinamide-GDP -> adenosylcobalamin biosynthesis from adenosylcobinamide-GDP I
Expected taxonomic range: Archaea; Bacteria
Key reactions: adenosylcobinamide hydrolase
